Alternate carbon metabolism in Saccharomyces cerevisiae S288C
Subsystem of yeast-GEM, a genome-scale metabolic model of Saccharomyces cerevisiae S288C, version 9.1.1. It holds 17 reactions and 12 genes.

1. D-arabinose 1-dehydrogenase (NAD) (r_0320), EC 1.1.1.116
   D-arabinose + NAD => D-arabinono-1,4-lactone + H+ + NADH  (cytoplasm)
   Genes: ARA2
   Evidence: PMID 17097644

2. D-arabinono-1,4-lactone oxidase (r_0319), EC 1.1.3.37
   D-arabinono-1,4-lactone + oxygen => dehydro-D-arabinono-1,4-lactone + H+ + hydrogen peroxide  (cytoplasm)
   Genes: ALO1
   Evidence: PMID 10508108
   Note: model.S(601,283) curated (PR #222) | rxnDirection curated (PR #227)

3. S-formylglutathione hydralase (r_0987), EC 3.1.2.12
   H2O + S-formylglutathione => formate + glutathione + H+  (cytoplasm)
   Genes: YJL068C
   Note: rxnDirection curated (PR #227)

4. 2-Deoxy-D-glucose 6-phosphate phosphohydrolase (r_4191), EC 3.1.3.68
   H2O + 2-deoxy-D-glucose 6-phosphate <=> phosphate + 2-deoxy-D-glucose  (cytoplasm)
   Genes: DOG2 or DOG1
   Note: added after new annotation (PR #142)

5. urea hydro-lyase (cyanamide-forming) (r_4210), EC 4.2.1.69
   urea <=> H2O + Cyanamide  (cytoplasm)
   Genes: DDI3 or DDI2
   Note: added after new annotation (PR #142)

6. 4-nitrophenyl phosphate phosphohydrolase (r_4220), EC 3.1.3.41
   H2O + 4-nitrophenyl phosphate <=> H+ + phosphate + 4-nitrophenol  (cytoplasm)
   Genes: PHO13
   Note: added after new annotation (PR #142)

7. Probable amidase (EC 3.5.1.4) (r_4230)
   ammonium + Acrylic acid <=> H2O + Acrylamide  (cytoplasm)
   Genes: AMD2
   Note: added after new annotation (PR #142)

8. Fatty aldehyde dehydrogenase HFD1 (EC 1.2.1.3) (r_4303)
   H2O + NAD + trans-3-Chloroallyl aldehyde <=> 2 H+ + NADH + trans-3-Chloroacrylic acid  (cytoplasm)
   Genes: HFD1
   Note: added after new annotation (PR #142) | model.S(942,3664) curated (PR #222) | model.S(947,3664) curated (PR #222)

9. Fatty aldehyde dehydrogenase HFD1 (EC 1.2.1.3) (r_4304)
   H2O + NAD + cis-3-Chloroallyl aldehyde <=> 2 H+ + NADH + cis-3-Chloroacrylic acid  (cytoplasm)
   Genes: HFD1
   Note: added after new annotation (PR #142) | model.S(942,3665) curated (PR #222) | model.S(947,3665) curated (PR #222)

10. Chloroacetaldehyde:NAD+ oxidoreductase (r_4305), EC 1.2.1.3
   H2O + NAD + Chloroacetaldehyde <=> 2 H+ + NADH + Chloroacetic acid  (cytoplasm)
   Genes: HFD1
   Note: added after new annotation (PR #142) | model.S(601,3666) curated (PR #222)

11. Aldehyde:NAD+ oxidoreductase (r_4306), EC 1.2.1.3
   H2O + NAD + Perillyl aldehyde <=> 2 H+ + NADH + Perillic acid  (cytoplasm)
   Genes: HFD1
   Note: added after new annotation (PR #142) | model.S(601,3667) curated (PR #222)

12. beta-glucosidase (methyl-alpha-D-glucoside) (r_4390), EC 3.2.1.21
   H2O + methyl alpha-D-glucopyranoside <=> D-glucose + methanol  (cytoplasm)
   Note: added after the Biolog update (PR #149); seed:rxn09978;methyl alpha-D-glucopyranoside_C Source | MetaNetX ID curated (PR #220)

13. arabinose reductase (D-arabinose) (r_4491)
   D-arabinose + H+ + NADPH => NADP(+) + D-arabinitol  (cytoplasm)
   Note: added after the Biolog update (PR #149); D-arabinose_C Source

14. D-arabinose 1-dehydrogenase (NADP) (r_0321), EC 1.1.1.117
   D-arabinose + NADP(+) => D-arabinono-1,4-lactone + H+ + NADPH  (cytoplasm)
   Genes: ARA1

15. Carboxylic ester hydrolases (r_4569), EC 3.1.1.-, 3.1.1.2
   acetate + H+ + Hydroquinone => H2O + 4-hydroxyphenyl acetate  (cytoplasm)
   Note: metabolites observed in metabolomics data (PR #156)

16. 3-oxopropanoate carboxy-lyase (r_4575), EC 4.1.1.-, 4.2.1.155
   H+ + 3-oxopropanoate => acetaldehyde + CO2  (cytoplasm)
   Note: metabolites observed in metabolomics data (PR #156)

17. D-ribulokinase (r_4757), EC 2.7.1.47
   ATP + D-ribulose <=> ADP + D-ribulose 5-phosphate + H+  (cytoplasm)
   Genes: YDR109C
   Note: New rxns from databases curation (PR #304)

Genes: ALO1, ARA2, ARA1, YJL068C, DOG2, DOG1, DDI3, DDI2, PHO13, AMD2, HFD1, YDR109C